EC 1.14.19.22: acyl-lipid omega-6 desaturase (cytochrome b5) (BRENDA) (part 1 of 2)
Synonyms: 1-acyl-2-oleoyl-sn-glycero-3-phosphocholine DELTA12-desaturase, 1-acyl-2-oleoyl-sn-glycero-3-phosphocholine DELTAl2-desaturase, 18:1-phosphatidylcholine desaturase, acyl-lipid DELTA12-desaturase, BrFAD2-1, CeFAT-2, CtFAD2-1, delta 12 fatty acid desaturase, delta-twelve fatty acid desaturase 2, DELTA12 desaturase, DELTA12-desaturase, DELTA12-fatty acid desaturase, DELTA12-oleoyl-phosphatidylcholine desaturase, desaturase, oleate, DiFAD2, endoplasmic reticulum-localized oleate desaturase, FAD2, FAD2-1, FAD2-1A, FAD2-1B, FAD2-2, FAD2-3, FAD2-4, FAD2A, FAD6, linoleate synthase, LKFAD15, microsomal oleate desaturase, oleate desaturase, oleoyl phosphatidylcholine desaturase, oleoyl-CoA desaturase, oleoyl-PC desaturase, oleoyl-phosphatidylcholine desaturase, oleoylphosphatidylcholine desaturase, omega-6 desaturase, omega-6 fatty acid desaturase, omega-6-oleate desaturase, omega6-fatty acid desaturase, OsFAD2, plastidial oleate desaturase, SVE1, TauDELTA12des
MetaCyc pathways: linoleate biosynthesis I (plants); linoleate biosynthesis II (animals); phospholipid desaturation

Slack, C.R.; Roughan, P.G.; Terpstra, J. Some properties of a microsomal oleate desaturase from leaves (1976), Biochem. J., 155, 71-80.
Organisms: Pisum sativum
Protein: pea
Natural substrates and products: 1-acyl-2-oleoyl-sn-glycero-3-phosphocholine + ferrocytochrome b5 + O2 + H+ -> 1-acyl-2-linoleoyl-sn-glycero-3-phosphocholine + ferricytochrome b5 + H2O
Cofactors: NAD+
Localisation: microsome
Source tissue: leaf

Demandre, C.; Vigh, L.; Justin, A.M.; Jolliot, A.; Wolf, C.; Mazliak, P. Effects of the catalytic hydrogenation of microsomal lipids upon four enzyme activities involved in oleic acid desaturation (1986), Plant Sci., 44, 13-21.
Organisms: Solanum tuberosum
Protein: potato
Natural substrates and products: 1-acyl-2-oleoyl-sn-glycero-3-phosphocholine + ferrocytochrome b5 + O2 + H+ -> 1-acyl-2-linoleoyl-sn-glycero-3-phosphocholine + ferricytochrome b5 + H2O
Cofactors: NAD+
Localisation: microsome
Source tissue: tuber

Stymne, S.; Appelqvist, L.A. The biosynthesis of linoleate from oleoyl-CoA via oleoyl-phosphatidylcholine in microsomes of developing safflower seeds (1978), Eur. J. Biochem., 90, 223-229.
Organisms: Carthamus tinctorius
Protein: safflower
Natural substrates and products: 1-acyl-2-oleoyl-sn-glycero-3-phosphocholine + ferrocytochrome b5 + O2 + H+ -> 1-acyl-2-linoleoyl-sn-glycero-3-phosphocholine + ferricytochrome b5 + H2O
Substrates and products: oleoyl-phosphatidylcholine + 2 ferrocytochrome b5 + O2 + 2 H+ -> linoleoyl-phosphatidylcholine + 2 ferricytochrome b5 + 2 H2O
Cofactors: NAD+
Inhibitors (-): cyanide (complete inhibition by 3 mM KCN)
Localisation: microsome
Source tissue: seed

Umeki, S.; Nozawa, Y. Thermoadaptive regulation of microsomal desaturase and electron-transport enzyme activities in lipid-manipulated Tetrahymena cells. Extent of unsaturated fatty acid production is dependent on membrane fluidity before temperature down-shift (1984), Biochim. Biophys. Acta, 793, 123-128.
Organisms: Tetrahymena pyriformis, Tetrahymena pyriformis NT-1
Protein: NT-1 [Tetrahymena pyriformis, Tetrahymena pyriformis NT-1]
Natural substrates and products: 1-acyl-2-oleoyl-sn-glycero-3-phosphocholine + ferrocytochrome b5 + O2 + H+ -> 1-acyl-2-linoleoyl-sn-glycero-3-phosphocholine + ferricytochrome b5 + H2O [Tetrahymena pyriformis, Tetrahymena pyriformis NT-1]
Cofactors: NAD+ [Tetrahymena pyriformis]
Localisation: microsome [Tetrahymena pyriformis]

Cheesbrough, T.M. Changes in the enzymes for fatty acid synthesis and desaturation during acclimation of developing soybean seeds to altered growth temperature (1989), Plant Physiol., 90, 760-764.
Organisms: Glycine max
Protein: soybean
Natural substrates and products: 1-acyl-2-oleoyl-sn-glycero-3-phosphocholine + ferrocytochrome b5 + O2 + H+ -> 1-acyl-2-linoleoyl-sn-glycero-3-phosphocholine + ferricytochrome b5 + H2O
Cofactors: NAD+
Source tissue: seed

Murphy, D.J.; Woodrow, I.E.; Latzko, E.; Mukherjee, K.D. Solubilisation of oleoyl-CoA thioesteras, oleoyl-CoA:phosphatidylcholine acyltransferase and oleoyl phosphatidylcholine desaturase (1983), FEBS Lett., 162, 442-446.
Organisms: Pisum sativum
Protein: pea
Natural substrates and products: 1-acyl-2-oleoyl-sn-glycero-3-phosphocholine + ferrocytochrome b5 + O2 + H+ -> 1-acyl-2-linoleoyl-sn-glycero-3-phosphocholine + ferricytochrome b5 + H2O
Cofactors: NAD+

Citharel, B.; Oursel, A.; Mazliak, P. Desaturation of oleoyl and linoleoyl residues linked to phospholipids in growing roots of yellow lupin (1983), FEBS Lett., 161, 251-256.
Organisms: Lupinus luteus
Protein: lupin
Natural substrates and products: 1-acyl-2-oleoyl-sn-glycero-3-phosphocholine + ferrocytochrome b5 + O2 + H+ -> 1-acyl-2-linoleoyl-sn-glycero-3-phosphocholine + ferricytochrome b5 + H2O
Cofactors: NAD+
Source tissue: root

Murphy, D.J.; Woodrow, I.E.; Mukherjee, K.D. Substrate specificities of the enzymes of the oleate desaturase system from photosynthetic tissue (1985), Biochem. J., 225, 267-270.
Organisms: Pisum sativum
Protein: pea
Natural substrates and products: 1-acyl-2-oleoyl-sn-glycero-3-phosphocholine + ferrocytochrome b5 + O2 + H+ -> 1-acyl-2-linoleoyl-sn-glycero-3-phosphocholine + ferricytochrome b5 + H2O
Substrates and products: 1-palmitoyl-2-oleoyl phosphatidylcholine + NAD+ -> 1-palmitoyl-2-linoleoyl phosphatidylcholine + NADH; 1-stearoyl-2-oleoyl phosphatidylcholine + NAD+ -> 1-stearoyl-2-linoleoyl phosphatidylcholine + NADH
Cofactors: NAD+
Localisation: microsome
Source tissue: leaf

Browse, J.; Slack, C.R. The effects of temperature and oxygen on the rates of fatty acid synthesis and oleate desaturation in seaflower (Carthamus tinctorius) seed (1983), Biochim. Biophys. Acta, 753, 145-152.
Organisms: Carthamus tinctorius
Protein: safflower
Natural substrates and products: 1-acyl-2-oleoyl-sn-glycero-3-phosphocholine + ferrocytochrome b5 + O2 + H+ -> 1-acyl-2-linoleoyl-sn-glycero-3-phosphocholine + ferricytochrome b5 + H2O
Cofactors: NAD+

Wilson, A.C.; Adams, W.C.; Miller, R.W. Lipid involvement in oleoyl CoA desaturase activity of Fusarium oxysporum microsomes (1980), Can. J. Biochem., 58, 97-102.
Organisms: Fusarium oxysporum
Natural substrates and products: 1-acyl-2-oleoyl-sn-glycero-3-phosphocholine + ferrocytochrome b5 + O2 + H+ -> 1-acyl-2-linoleoyl-sn-glycero-3-phosphocholine + ferricytochrome b5 + H2O
Cofactors: NAD+
Metals and ions: Mg2+ (required)
Inhibitors (-): Thenoyltrifluoroacetone
Localisation: microsome
Source tissue: hypha
pH optimum: 8-8.3

Murphy, D.J.; Mukherjee, K.D.; Latzko, E. Lipid metabolism in microsomal fraction from photosynthetic tissue. Effects of catalase and hydrogen peroxide on oleate desaturation (1983), Biochem. J., 213, 249-252.
Organisms: Pisum sativum
Protein: pea
Natural substrates and products: 1-acyl-2-oleoyl-sn-glycero-3-phosphocholine + ferrocytochrome b5 + O2 + H+ -> 1-acyl-2-linoleoyl-sn-glycero-3-phosphocholine + ferricytochrome b5 + H2O
Cofactors: NAD+
Inhibitors (-): H2O2
Source tissue: leaf

Hawke, J.C.; Stumpf, P.K. Desaturation of oleic and linoleic acids by leaves of dark- and light-grown maize seedlings (1980), Plant Physiol., 65, 1027-1030.
Organisms: Zea mays
Protein: maize
Natural substrates and products: 1-acyl-2-oleoyl-sn-glycero-3-phosphocholine + ferrocytochrome b5 + O2 + H+ -> 1-acyl-2-linoleoyl-sn-glycero-3-phosphocholine + ferricytochrome b5 + H2O
Cofactors: NAD+
Source tissue: leaf; seedling

Slack, C.R.; Grattan Roughan, P.; Browse, J. Evidence for an oleoyl phosphatidylcholine desaturase in microsomal preparations from cotyledons of safflower (Carthamus tinctorius) seed (1979), Biochem. J., 179, 649-656.
Organisms: Carthamus tinctorius, Carthamus tinctorius cultivar 0-22
Protein: safflower [Carthamus tinctorius]
Natural substrates and products: 1-acyl-2-oleoyl-sn-glycero-3-phosphocholine + ferrocytochrome b5 + O2 + H+ -> 1-acyl-2-linoleoyl-sn-glycero-3-phosphocholine + ferricytochrome b5 + H2O [Carthamus tinctorius, Carthamus tinctorius cultivar 0-22]
Substrates and products: 1,2-dioleoylphosphatidylcholine + 2 ferrocytochrome b5 + O2 + 2 H+ -> 1,2-linoleoylphosphatidylcholine + 2 ferricytochrome b5 + 2 H2O (the rate of desaturation of endogenous oleoyl phosphatidylcholine is much greater that of exogenous dioleoyl phosphatidylcholine) [Carthamus tinctorius, Carthamus tinctorius cultivar 0-22]; esterification of oleate at position 1 and 2 [Carthamus tinctorius, Carthamus tinctorius cultivar 0-22]
Cofactors: NAD+ [Carthamus tinctorius]
Inhibitors (-): sn-glycero-3-phosphocholine [Carthamus tinctorius]
Localisation: microsome [Carthamus tinctorius]
Source tissue: cotyledon [Carthamus tinctorius]; seed [Carthamus tinctorius]
Names used: oleoyl phosphatidylcholine desaturase (ambiguous) [Carthamus tinctorius]

Pugh, E.L.; Kates, M. Characterization of a membrane-bound phospholipid desaturase system of candida lipolytica (1975), Biochim. Biophys. Acta, 380, 442-453.
Organisms: Yarrowia lipolytica
Natural substrates and products: 1-acyl-2-oleoyl-sn-glycero-3-phosphocholine + ferrocytochrome b5 + O2 + H+ -> 1-acyl-2-linoleoyl-sn-glycero-3-phosphocholine + ferricytochrome b5 + H2O
Substrates and products: 1,2-di-oleoyl-sn-glycero-3-phosphorylcholine + 2 ferrocytochrome b5 + O2 + 2 H+ -> 1,2-di-linoleoyl-sn-glycero-3-phosphorylcholine + 2 ferricytochrome b5 + 2 H2O (desaturation takes place at both position-1 and position-2. The distearoyl or dielaidoyl phosphatidylcholines are not desaturated); 1,2-di-oleoyl-sn-glycero-3-phosphorylcholine + O2 + ? -> ?; 1-acyl-2-oleoyl-sn-glycero-3-phosphorylcholine + 2 ferrocytochrome b5 + O2 + 2 H+ -> 1-acyl-2-linoleoyl-sn-glycero-3-phosphorylcholine + 2 ferricytochrome b5 + 2 H2O; not: di-oleoyl phosphatidylcholine, dielaidoyl phosphatidylcholine
Cofactors: cytochrome b5 (required); NAD+
Activators (+): Triton X-100 (at an optimal concentration of 0.1% Triton X-100, the detergent increases the rate of desaturation about three fold)
Inhibitors (-): cyanide (the enzyme inhibited by cyanide but not by carbon monoxide, indicating that it required cytochrome b5)
KM: 0.25 mM for 1-acyl-2-oleoyl-sn-glycero-3-phosphocholine; 0.25 mM for 1-acyl-2-oleoyl-sn-glycero-3-phosphorylcholine (pH 7.4, 37°C); 0.95 mM for 1,2-di-oleoyl-sn-glycero-3-phosphorylcholine; 0.95 mM for 1,2-di-oleoyl-sn-glycero-3-phosphorylcholine (pH 7.4, 37°C)
Localisation: microsome
Names used: oleoyl-CoA desaturase (incorrect)

Sarmiento, C.; Garces, R.; Mancha, M. Oleate desaturation and acyl turnover in sunflower (Helianthus annuus L.) seed lipids during rapid temperature adaption (1998), Planta, 205, 595-600.
Organisms: Helianthus annuus
Protein: sunflower
Natural substrates and products: 1-acyl-2-oleoyl-sn-glycero-3-phosphocholine + ferrocytochrome b5 + O2 + H+ -> 1-acyl-2-linoleoyl-sn-glycero-3-phosphocholine + ferricytochrome b5 + H2O
Cofactors: cytochrome b5; NAD+
Localisation: microsome; oleosome
Source tissue: seed

Gray, D.A.; Kekwick, R.G.O. Intracellular location of oleate desaturase and associated constituents in developing sunflower (Helianthus annuus) seeds (1996), Plant Sci., 119, 11-21.
Organisms: Helianthus annuus
Protein: sunflower
Natural substrates and products: 1-acyl-2-oleoyl-sn-glycero-3-phosphocholine + ferrocytochrome b5 + O2 + H+ -> 1-acyl-2-linoleoyl-sn-glycero-3-phosphocholine + ferricytochrome b5 + H2O
Cofactors: NAD+
Localisation: microsome
Source tissue: cotyledon; seed

Gray, D.A.; Kekwick, R.G.O. Oleate desaturase activity in sunflower (Helianthus annuus) seeds and its relation to associated constituents during seed development (1996), Plant Sci., 115, 39-47.
Organisms: Helianthus annuus
Protein: sunflower
Natural substrates and products: 1-acyl-2-oleoyl-sn-glycero-3-phosphocholine + ferrocytochrome b5 + O2 + H+ -> 1-acyl-2-linoleoyl-sn-glycero-3-phosphocholine + ferricytochrome b5 + H2O
Cofactors: NAD+
Localisation: microsome; oleosome
Source tissue: cotyledon; seed

Garcia-Diaz, M.T.; Martinez-Rivas, J.M.; Mancha, M. Temperature and oxygen regulation of oleate desaturation in developing sunflower (Helianthus annuus) seeds (2002), Physiol. Plant., 114, 13-20.
Organisms: Helianthus annuus
Protein: sunflower
Natural substrates and products: 1-acyl-2-oleoyl-sn-glycero-3-phosphocholine + ferrocytochrome b5 + O2 + H+ -> 1-acyl-2-linoleoyl-sn-glycero-3-phosphocholine + ferricytochrome b5 + H2O
Cofactors: NAD+
Localisation: microsome
Source tissue: seed

Petrini, G.A.; Altabe, S.G.; Uttaro, A.D. Trypanosoma brucei oleate desaturase may use a cytochrome b5-like domain in another desaturase as an electron donor (2004), Eur. J. Biochem., 271, 1079-1086.
Organisms: Trypanosoma brucei
Protein: Q6UCJ6
Substrates and products: the enzyme may use a cytochrome b5-like domain in another desaturase as an electron donor; products: (not stated)
Cloning: expression in Saccahromyces cerevisae
Names used: oleate desaturase

Esteban, A.B.; Sicardo, M.D.; Mancha, M.; Martinez-Rivas, J.M. Growth temperature control of the linoleic acid content in safflower (Carthamus tinctorius) seed oil (2004), J. Agric. Food Chem., 52, 332-336.
Organisms: Carthamus tinctorius
KM: 0.0127 mM for O2
Localisation: microsome
Source tissue: seed
Temperature optimum: 25 °C
Temperature range: 10-40 °C (10°C: about 50% of maximal activity, 40°C: about 40% of maximal activity)
Thermal stability: 30 °C (30 min, maximal activity until); 34 °C (30 min, 50% loss of activity); 45 °C (30 min, complete loss of activity)
Stability: removal of hulls followed by incubation in air does not change the activity level of the enzyme, whereas incubation under nitrogen causes strong decrease; when peeled seeds are incubated at 10°C for 14 h, the enzyme activity remains constant
Oxidation stability: O2 concentration less than 3% produces inactivation of the enzyme
Names used: oleate desaturase

Broadwater, J.A.; Whittle, E.; Shanklin, J. Desaturation and hydroxylation. Residues 148 and 324 of Arabidopsis FAD2, in addition to substrate chain length, exert a major influence in partitioning of catalytic specificity (2002), J. Biol. Chem., 277, 15613-15620.
Organisms: Arabidopsis thaliana
Substrates and products: wild-type enzyme has an inherent, low level of hydroxylation activity
Variants: A104G (2.1fold increase in the ratio of hydroxylation to desaturation compared to wild-type enzyme); A104G/M324V (2.6fold increase in the ratio of hydroxylation to desaturation compared to wild-type enzyme); A104G/S322A (3.1fold increase in the ratio of hydroxylation to desaturation compared to wild-type enzyme); A104G/S322A/M324V (4.3fold increase in the ratio of hydroxylation to desaturation compared to wild-type enzyme); A104G/T148I (29.5fold increase in the ratio of hydroxylation to desaturation compared to wild-type enzyme); A104G/T148I/M324V (36.1fold increase in the ratio of hydroxylation to desaturation compared to wild-type enzyme); A104G/T148I/S322A (44.3fold increase in the ratio of hydroxylation to desaturation compared to wild-type enzyme); A104G/T148I/S322A/M324V (90.2fold increase in the ratio of hydroxylation to desaturation compared to wild-type enzyme); A104G/T148N/S322A/M324I (24.6fold increase in the ratio of hydroxylation to desaturation compared to wild-type enzyme); M324I (54.1fold increase in the ratio of hydroxylation to desaturation compared to wild-type enzyme); M324V (49.2fold increase in the ratio of hydroxylation to desaturation compared to wild-type enzyme); S322A (1.3fold increase in the ratio of hydroxylation to desaturation compared to wild-type enzyme); S322A/M324V (2.1fold increase in the ratio of hydroxylation to desaturation compared to wild-type enzyme); T148I (14.8fold increase in the ratio of hydroxylation to desaturation compared to wild-type enzyme); T148I/M324V (26.2fold increase in the ratio of hydroxylation to desaturation compared to wild-type enzyme); T148I/S322A (26.2fold increase in the ratio of hydroxylation to desaturation compared to wild-type enzyme); T148I/S322A/M324V (34.4fold increase in the ratio of hydroxylation to desaturation compared to wild-type enzyme); T148N (3.3fold increase in the ratio of hydroxylation to desaturation compared to wild-type enzyme)
Names used: oleate desaturase

Wilson, R.A.; Calvo, A.M.; Chang, P.K.; Keller, N.P. Characterization of the Aspergillus parasiticus DELTA12-desaturase gene: A role for lipid metabolism in the Aspergillus-seed interaction (2004), Microbiology, 150, 2881-2888.
Organisms: Aspergillus parasiticus
Natural substrates and products: a desaturase mutant that is unable to convert oleic acid to linoleic acid is impaired in polyunsaturated fatty acid biosynthesis, shows delayed spore germination, a twofold reduction in growth, a reduced level of conidiation and complete loss of eclerotial development, compared to the wild-type

Martinez-Rivas, J.M.; Sanchez-Garcia, A.; Sicardo, M.D.; Garcia-Diaz, M.T.; Mancha, M. Oxygen-independent temperature regulation of the microsomal oleate desaturase (FAD2) activity in developing sunflower (Helianthus annuus) seeds (2003), Physiol. Plant., 117, 179-185.
Organisms: Helianthus annuus
Localisation: microsome
Source tissue: achene (detached, fast and dramatic increase or decrease in the level of enzyme activity in response to a temperature change from 30°C to 10°C, or from 10°C to 30°C); seed (peeled, a change of temperature from 10°C to 30°C brings about a significant decrease of enzyme activity. When the temperature shifts from 30°C to 10°C, the enzyme activity only increases slightly)
Thermal stability: low thermal stability
Names used: oleate desaturase

Maldonado, R.A.; Kuniyoshi, R.K.; Linss, J.G.; Almeida, I.C. Trypanosoma cruzi oleate desaturase: molecular characterization and comparative analysis in other trypanosomatids (2006), J. Parasitol., 92, 1064-1074.
Organisms: Trypanosoma cruzi
Source tissue: amastigote; epimastigote; trypomastigote
Application: medicine (use of enzyme as a molecular target for the development of chemotherapeutic approaches against Chagas disease)

Li, L.; Wang, X.; Gai, J.; Yu, D. Molecular cloning and characterization of a novel microsomal oleate desaturase gene from soybean (2007), J. Plant Physiol., 164, 1516-1526.
Organisms: Glycine max
Protein: FAD2-3 (Q19AK7) (additional FAD2 isoform FAD2-3)
Localisation: microsome
Source tissue: leaf (altered levels of polyunsaturated fatty acids in leaves treated with cold stress have no direct correlation with the expression of enzyme isoforms FAD2-3 and FAD2-2); constitutive expression in both vegetative tissues and developing seeds
Post-translational modification: sequence contains the typical three histidine boxes of membrane-bound desaturases and a C-terminal signal for ER-retention
Cloning: functional expression in Saccharomyces cerevisiae

Schuppert, G.F.; Tang, S.; Slabaugh, M.B.; Knapp, S.J. The sunflower high-oleic mutant Ol carries variable tandem repeats of FAD2-1, a seed-specific oleoyl-phosphatidyl choline desaturase (2006), Mol. Breed., 17, 241-256.
Organisms: Helianthus annuus
Protein: isoform FAD2-1
Variants: mutation Ol greatly increases oleic acid and is correlated with greatly reduced expression of enzyme isoform FAD2-1. FAD2-1 gene is duplicated in Ol mutants. Development of dominant INDEL markers diagnostic for presence or absence of the Ol mutation
Application: agriculture (mutation Ol greatly increases oleic acid and is correlated with greatly reduced expression of enzyme isoform FAD2-1. FAD2-1 gene is duplicated in Ol mutants. Development of dominant INDEL markers diagnostic for presence or absence of the Ol mutation)

Kim, M.J.; Kim, H.; Shin, J.S.; Chung, C.H.; Ohlrogge, J.B.; Suh, M.C. Seed-specific expression of sesame microsomal oleic acid desaturase is controlled by combinatorial properties between negative cis-regulatory elements in the SeFAD2 promoter and enhancers in the 5-UTR intron (2006), Mol. Genet. Genomics, 276, 351-368.
Organisms: Sesamum indicum
Protein: isoform FAD2, intron-mediated regulatory mechanism controls both the seed-specific expression of enzyme gene and the expression of plant FAD2 gene
Activators (+): abscisic acid (increase in enzyme gene expression)
Localisation: extra-plastidial
Source tissue: seed

Banilas, G.; Moressis, A.; Nikoloudakis, N.; Hatzopoulos, P. Spatial and temporal expressions of two distinct oleate desaturases from olive (Olea europaea L.) (2005), Plant Sci., 168, 547-555.
Organisms: Olea europaea
Protein: fad2 (Q8GVC9)
Source tissue: enzyme expression in all tissues tested, higher levels of RNA accumulation in reproductive organs and cells that proliferate rapidly or store lipids
Post-translational modification: sequence contains a C-terminal ER-retention signal
Subunits: x * 43900, calculated
Molecular weight: 43900 Da (x * 43900, calculated)

Reza, M.A.; Goldenkova-Pavlova, I.V.; Pchelkin, V.P.; Tsydendambaev, V.D.; Los, D.A.; Nosov, A.M. Acyl-lipid DELTA12-desaturase of the cyanobacterium increases the unsaturation degree in transgenic potato (Solanum tuberosum L.) (2007), Biologia, 53, 4-7.
Organisms: Synechocystis sp.
Protein: strain PC 6803
Cloning: expressed in Solanum tuberosum leaves as fusion protein with thermostable lichenase
Names used: acyl-lipid DELTA12-desaturase

Chu, Y.; Ramos, L.; Holbrook, C.C.; Ozias-Akins, P. Frequency of a loss-of-function mutation in oleoyl-PC desaturase (ahFAD2A) in the mini-core of the U.S. peanut germplasm collection (2007), Crop Sci., 47, 2372-2378.
Organisms: Arachis hypogaea
Source tissue: germ
Variants: D150N (the mutation of the ahFAD2 gene results in a dysfunctional desaturase)
Names used: FAD2A; oleoyl-PC desaturase

Li, L.; Wang, X.; Gai, J.; Yu, D. Isolation and characterization of a seed-specific isoform of microsomal omega-6 fatty acid desaturase gene (FAD2-1B) from soybean (2008), DNA Seq., 19, 28-36.
Organisms: Glycine max
Protein: FAD2-1B (Q19AK8) (cultivar Meng8206)
Substrates and products: 1-acyl-2-oleoyl-sn-glycero-3-phosphocholine + ferrocytochrome b5 + O2 + H+ -> 1-acyl-2-linoleoyl-sn-glycero-3-phosphocholine + ferricytochrome b5 + H2O
Cofactors: NAD+
Localisation: microsome
Source tissue: not found in stem, leaf, cotyledon, root and embryo; seed (specifically expressed in seeds)
Cloning: expressed in Saccharomyces cerevisiae
Names used: FAD2-1B (seed-specific isoform); omega-6 fatty acid desaturase

Rolletschek, H.; Borisjuk, L.; Sanchez-Garcia, A.; Gotor, C.; Romero, L.C.; Martinez-Rivas, J.M.; Mancha, M. Temperature-dependent endogenous oxygen concentration regulates microsomal oleate desaturase in developing sunflower seeds (2007), J. Exp. Bot., 58, 3171-3181.
Organisms: Helianthus annuus
Protein: cultivar HA-89
Substrates and products: 1-acyl-2-oleoyl-sn-glycero-3-phosphocholine + ferrocytochrome b5 + O2 + H+ -> 1-acyl-2-linoleoyl-sn-glycero-3-phosphocholine + ferricytochrome b5 + H2O
Cofactors: NAD+
Activators (+): O2 (elevation of external O2 supply produces a dramatic increase of the FAD2 enzyme activity)
Localisation: microsome
Source tissue: seed
Thermal stability: 10-30 °C (temperature changes from 10°C to 30°C or vice versa bring about a fast and dramatic decrease or increase in the level of FAD2 activity, respectively)
Oxidation stability: low internal oxygen levels (0.001 mM) limit FAD2 activity, the internal oxygen level acts as a key regulator for the activity of the FAD2 enzyme
Names used: oleate desaturase; oleoyl-phosphatidylcholine desaturase

Kargiotidou, A.; Deli, D.; Galanopoulou, D.; Tsaftaris, A.; Farmaki, T. Low temperature and light regulate delta 12 fatty acid desaturases (FAD2) at a transcriptional level in cotton (Gossypium hirsutum) (2008), J. Exp. Bot., 59, 2043-2056.
Organisms: Gossypium hirsutum
Protein: LOC107924178 (Q8W2B9) (cultivar Acala SJ2)
Substrates and products: 1-acyl-2-oleoyl-sn-glycero-3-phosphocholine + ferrocytochrome b5 + O2 + H+ -> 1-acyl-2-linoleoyl-sn-glycero-3-phosphocholine + ferricytochrome b5 + H2O
Cofactors: NAD+
Source tissue: cotyledon; leaf; root
Thermal stability: 20-32 °C (no difference in FAD2 expression is found in plants grown between 20°C and 32°C, isozymes FAD2-3 and FAD2-4 are induced under cold stress, FAD2-4 induction is significantly higher than FAD2-3, in contrast isozyme FAD2-2 is not affected by cold)
Names used: delta 12 fatty acid desaturase; FAD2-2 (isozyme); FAD2-3 (isozyme); FAD2-4 (isozyme)

Hernandez, M.L.; Padilla, M.N.; Mancha, M.; Martinez-Rivas, J.M. Expression analysis identifies FAD2-2 as the olive oleate desaturase gene mainly responsible for the linoleic acid content in virgin olive oil (2009), J. Agric. Food Chem., 57, 6199-6206.
Organisms: Olea europaea
Protein: FAD6 (A9UKE1), FAD2-2 (Q4QWZ0), FAD2-1 (Q4QWZ1)
Natural substrates and products: 1-acyl-2-oleoyl-sn-glycero-3-phosphocholine + ferrocytochrome b5 + O2 + H+ -> 1-acyl-2-linoleoyl-sn-glycero-3-phosphocholine + ferricytochrome b5 + H2O
Cofactors: NAD+
Localisation: chloroplast; microsome; plastid
Source tissue: fruit (young drupe); leaf; mesocarp; seed
Names used: FAD2-1; FAD2-2; FAD6; microsomal oleate desaturase; oleate desaturase; plastidial oleate desaturase

Lacombe, S.; Souyris, I.; Berville, A.J. An insertion of oleate desaturase homologous sequence silences via siRNA the functional gene leading to high oleic acid content in sunflower seed oil (2009), Mol. Genet. Genomics, 281, 43-54.
Organisms: Helianthus annuus
Protein: FAD2-1 (O24499)
Natural substrates and products: 1-acyl-2-oleoyl-sn-glycero-3-phosphocholine + ferrocytochrome b5 + O2 + H+ -> 1-acyl-2-linoleoyl-sn-glycero-3-phosphocholine + ferricytochrome b5 + H2O
Cofactors: NAD+
Inhibitors (-): oleate desaturase siRNA
Source tissue: seed
Cloning: the pGEM-T Easy vector is used
Names used: FAD2-1; oleate desaturase; oleoyl-PC desaturase

Dierking, E.C.; Bilyeu, K.D. New sources of soybean seed meal and oil composition traits identified through TILLING (2009), BMC Plant Biol., 9, 89.
Organisms: Glycine max
Source tissue: seed
Variants: G374E (line 743, missense mutations in a less conserved region, seed phenotype does not differ from wild-type); S117N (line 17D, missense mutation in a highly conserved region of the protein sequence, oleic acid levels in seeds are significantly higher than in wild-type, hence the enzyme activity is lower than in wild-type); S238F (line 615, missense mutations in a less conserved region, seed phenotype does not differ from wild-type)
Names used: FAD2-1A; omega-6 fatty acid desaturase

Amiri, R.M.; Yureva, N.O.; Shimshilashvili, K.R.; Goldenkova-Pavlova, I.V.; Pchelkin, V.P.; Kuznitsova, E.I.; Tsydendambaev, V.D.; Trunova, T.I.; Los, D.A.; Jouzani, G.S.; Nosov, A.M. Expression of acyl-lipid Delta12-desaturase gene in prokaryotic and eukaryotic cells and its effect on cold stress tolerance of potato (2010), J. Integr. Plant Biol., 52, 289-297.
Organisms: Synechocystis sp.
Protein: gene desA
Function: physiological function (functional recombinant hybird desaturase-lichenase protein can enhance tolerance to cold stress in transgenic potato, overview)
Cloning: gene desA, expression profile analysis, construction of a hybrid of desA and reporter gene encoding thermostable lichenase, licBM3, and expression in Escherichia coli strain XL1blue and Solanum tuberosum cells, the latter via Agrobacterium tumefaciens strain AGLO transfection. The desaturase can enhance tolerance to cold stress in potato, and desaturase and lichenase retain their functionality in the structure of a recombinant hybrid protein where the enzymatic activity of target gene product is higher than in the case of reporter lichenase gene absence in the construction
Names used: acyl-lipid DELTA12-desaturase

Song, W.; Maeda, H.; DellaPenna, D. Mutations of the ER to plastid lipid transporters TGD1, 2, 3 and 4 and the ER oleate desaturase FAD2 suppress the low temperature-induced phenotype of Arabidopsis tocopherol-deficient mutant vte2 (2010), Plant J., 62, 1004-1018.
Organisms: Arabidopsis thaliana
Function: physiological function sve1, a mutant allele of the endoplasmic reticulum-localized oleic acid desaturase FAD2 completely suppresses all vte2 low-temperature phenotype, sve1 expressing plant fatty acid composition, overview. The vte1 mutant is deficient in tocopherol cyclase activity and lacks also all tocopherols
Localisation: chloroplast omega-6 fatty acid desaturase fad6; endoplasmic reticulum membrane omega-6 fatty acid desaturase fad2
Names used: endoplasmic reticulum-localized oleate desaturase; oleate desaturase; omega-6 fatty acid desaturase; SVE1
Organism: gene fad2, and gene sve1, an allele of fad2, gene fad6

Lei, N.; Peng, S.; Niu, B.; Chen, J.; Zhou, J.; Tang, L.; Xu, Y.; Wang, S.; Chen, F. Molecular cloning and characterization of a novel microsomal oleate desaturase gene DiFAD2 from Davidia involucrata Baill (2010), Biol. Plant., 54, 41-46.
Organisms: Davidia involucrata
Source tissue: enzyme is ubiquitously expressed
Molecular weight: 44300 Da (calculated from cDNA)
Names used: DiFAD2

Pham, A.T.; Lee, J.D.; Shannon, J.G.; Bilyeu, K.D. Mutant alleles of FAD2-1A and FAD2-1B combine to produce soybeans with the high oleic acid seed oil trait (2010), BMC Plant Biol., 10, 195.
Organisms: Glycine max
Function: malfunction (combinations of mutations in FAD2-1A and FAD2-1B produce high oleic acid levels in the seed oil); malfunction (the PI 283327 FAD2-1B allele, carrying the mutant FAD2-1B P137R allele, is associated with an increase in seed oleic acid content. Although the FAD2-1B mutant alleles alone are not capable of producing a high oleic acid phenotype. When existing FAD2-1A mutations are combined with the novel mutant FAD2-1B alleles, a high oleic acid phenotype is recovered only for those lines which are homozygous for both of the mutant alleles)
Variants: P137R (the PI 283327 FAD2-1B allele, carrying the mutant FAD2-1B P137R allele, is associated with an increase in seed oleic acid content); S117N (missense mutation in combination with mutant FAD2-1B P137R allele is associated with an increase in seed oleic acid content)
Names used: delta-twelve fatty acid desaturase 2; FAD2-1A; FAD2-1B

Yan, Z.; Zhuo, L.; Mulan, J.; Xia, W.; Yangmin, G.; Yinbo, Z.; Fenghong, H. Clone and identification of bifunctional DELTA12/DELTA15 fatty acid desaturase LKFAD15 from Lipomyces kononenkoae (2013), Food Sci. Biotechnol., 22, 573-576.
Organisms: Lipomyces kononenkoae
Protein: fad15 (H9CP21)
Substrates and products: LKFAD15 is a DELTA12/DELTA15 bifunctional fatty acid desaturase being able to produce linoleic acid and alpha-linolenic acid using oleic acid as substrate and also adjusting the omega-6/omega-3 fatty acids; products: (not stated)
Cloning: recombinantly expressed in Saccharomyces cerevisiae and Pichia Pastoris
Names used: LKFAD15 DELTA12/DELTA15 bifunctional fatty acid desaturase

Matsuda, T.; Sakaguchi, K.; Kobayashi, T.; Abe, E.; Kurano, N.; Sato, A.; Okita, Y.; Sugimoto, S.; Hama, Y.; Hayashi, M.; Okino, N.; Ito, M. Molecular cloning of a Pinguiochrysis pyriformis oleate-specific microsomal DELTA12-fatty acid desaturase and functional analysis in yeasts and thraustochytrids (2011), J. Biochem., 150, 375-383.
Organisms: Pinguiochrysis pyriformis, Pinguiochrysis pyriformis MBIC 10872
Substrates and products: exogenously added oleic acid is converted to linoleic acid in the gene transformants but not mock transformants of Aurantiochytrium limacinum mh0186 and yeast cells [Pinguiochrysis pyriformis, Pinguiochrysis pyriformis MBIC 10872]
Localisation: microsome [Pinguiochrysis pyriformis]
Molecular weight: 51000 Da (SDS-PAGE) [Pinguiochrysis pyriformis]
Cloning: flag-tagged enzyme is functionally expressed in yeast cells. To express the gene in thraustochytrids, a construct driven by the thraustochytrid-derived ubiquitin promoter is used [Pinguiochrysis pyriformis]
Names used: DELTA12-fatty acid desaturase [Pinguiochrysis pyriformis]